MNXR204307: reaction in the MetaNetX namespace

Reaction: PMF [side 1] + 3alpha,12alpha-dihydroxy-7-oxo-5beta-cholanate [side 1] = PMF [side 2] + 3alpha,12alpha-dihydroxy-7-oxo-5beta-cholanate [side 2]
Mass and charge balanced. Transport between compartments.
Compounds:
- PMF (MNXM01; mnx:PMF), H, charge 1, SMILES [H+]
- 3alpha,12alpha-dihydroxy-7-oxo-5beta-cholanate (MNXM1092863; chebi:11893), C24H37O5, charge -1, SMILES C[C@H](CCC(=O)[O-])[C@H]1CC[C@H]2[C@@H]3C(=O)C[C@@H]4C[C@H](O)CC[C@]4(C)[C@H]3C[C@H](O)[C@]12C

The same reaction in each source database:
- VMH BIACt4: h [extracellular] + 3alpha,12alpha-Dihydroxy-7-oxo-5beta-cholanate [extracellular] => h [cytosol] + 3alpha,12alpha-Dihydroxy-7-oxo-5beta-cholanate [cytosol]
- VMH BIACt4pp: h [periplasm] + 3alpha,12alpha-Dihydroxy-7-oxo-5beta-cholanate [periplasm] => h [cytosol] + 3alpha,12alpha-Dihydroxy-7-oxo-5beta-cholanate [cytosol]
